# Cp190 (Centrosomal protein 190kD) (part 2 of 3)

Organism: Drosophila melanogaster
Source: DroID transcription factor to gene interactions

Targets from modENCODE-24-JAN-11, continued:
CG4502, gb, qkr58E-2, corn, retm, sta, CG10731, Apl, Ufsp1, mRpL47, Sh3beta, CG12081, Pph13, CG11858, CG4686, eIF2Bbeta, CG34116, Adk1, Eaf6, CG5742, Obsc, l(3)neo43, Pgls, CG15650, CG30466,
CG10864, sut2, Pgant4, FBgn0028906, Gr63a, RpL5, Oli, CG15035, CG33226, eIF4H1, Aldh-III, CG5516, CG11983, pzg, APC4, AgmNAT, CG3568, Acbp2, PIP5K59B, SNF4Agamma, Smyd3, CG3308, Cnx99A, Klp67A, GstO2,
CG5567, MRG15, CG3198, exu, Lasp, Ncoa6, Rme-8, Frq1, fy, CG14183, CG11679, CG11381, l(1)G0196, Bap111, Spred, Syx5, CG2493, CG5569, CG7519, Rtf1, CG18095, Vps16B, TAF1B, CG7065, Grip75,
CG9643, wus, CG15362, RhoGAPp190, CG34376, rempA, CG3527, sit, CG5274, Cdc50, CG11149, Irp-1A, pths, ais, CG7966, Prosalpha7, CG10477, gammaTub37C, Sfxn2, jar, dlp, Mitofilin, Atg2, JMJD5, Mgat4a,
MFS18, Acat2, Cad89D, CG9427, CG9222, CG11807, CG1896, Ip6k, Scm, Snx21, Brd7-9, Syx17, Dph2, kdn, CG9330, spel1, Polr2M, CG15308, COX8, Hinfp, CG17598, CG32071, yellow-h, CG9986, nst,
CG45002, CG18081, mEFTs, Ldh, ArfGAP1, CG8155, Clc, CG15358, Plzf, Rab9, Caf1-105, Hrs, Cog2, CG15375, gNacalpha, Atg12, CG14339, Nsun2, Sirt7, Ubqn, FLASH, Rint1, Mks1, Cog3, mTerf5,
Nak, CG9662, CG1738, fs(2)ltoPP43, CG4611, bsk, CG14852, CG10494, Tfb5, CG7430, CG15545, Pcl, CG32117, NKAIN, GstT2, CG31321, CG32683, CG34462, Nle, FBgn0038639, nolo, nonA-l, CG12219, CG2765, Atf6,
scaf, CG3176, eIF2D, CG10516, angel, CG14715, Caf1-55, CG33170, Dsor1, Hsc70-4, CG3368, CG34250, rpk, CG1360, Pgant5, CG31542, ND-PDSW, FBgn0051713, LysB, Adk2, CG12576, CG12299, CG13295, hrg, CG6178,
CG6144, CG7368, Agpat2, Sin3A, Exo70, 5PtaseI, CR14117, Snap29, Afg3l2, CG7857, sn, Not1, CG6083, AstC-R2, RN-tre, Paip2, tgo, CG8841, Rassf, CG1344, Cals, mRpL54, CG31131, PGRP-SD, CkIIalpha-i3,
CG13744, FeCH, Uxt, CG33093, CG11200, CG4678, CG31550, Cox11, ebi, Dcr-2, CG14818, CG14074, alpha-Man-IIb, CG7646, eIF3h, DCTN6-p27, CG8531, CG12713, Pcf11, MTA1-like, Mcm2, stx, CG13862, p47, CG31675,
gol, Ythdc1, CG6230, Top3beta, Bap170, CG34164, SERCA, NiPp1, Ranbp16, gwl, Ccdc114, yellow-f2, CG14406, alph, CG5039, FBgn0011241, CG11052, Oda, IM18, CG9004, Tgs1, tud, jing, CG10283, GPHR,
tws, CG1275, pds5, CG13056, Hrb98DE, FBgn0259700, cwo, CG16972, Tsf2, CG6481, CG14085, Ac76E, FBXO11, Mekk1, Spc105R, CG8010, SmE, Ggamma30A, lncRNA:CR40172, CG8870, mtSSB, raw, Ncc69, lmgB, CG7943,
dpa, Tango11, Alms1a, MP1, CG1316, Ice2, CG9240, OstDelta, CG13775, Kcmf1, CG4866, usp, Nprl2, CG31673, VhaAC45, CG31195, Spn28Da, Det, CG31156, Orct2, CG1523, dve, nes, eIF3b, Rox8,
v, CG4438, NO66, ppk7, Sod1, Dph1, CG11699, robo1, mRpL52, CG8319, Ostgamma, FBgn0259705, wls, upSET, Spt7, Alg9, CG14864, amon, AANATL4, SF1, Pus10, sordd1, x16, Syx13, CG2656,
CG16700, Taf6, Vang, CG13023, mal, Mtp, Coq9, Cdc7, CG34163, CG9886, FBgn0050497, Blos4, Aps, RfC38, eIF4A, Tpr2, Cln7, CG6067, BoYb, FBgn0259195, BORCS7, dimm, Vav, CG31926, CG14135,
nuf, CG13996, plu, tant, FBgn0259147, Arts, CG7889, PPP4R2r, p38a, CG9150, Sec16, RhoGEF3, Hs6st, Pgd, mio, CG6769, SdhCL, spen, CG5245, Sap130, Klp10A, Trmt112, CG32241, CG31759, mRpL27,
zetaTry, ssp6, CG32264, Cpr47Ea, Cul5, CG18170, CG18536, Mipp2, bdg, AsnS, Argk2, CG7600, kipf, CG11583, sina, CG32708, Adk3, Hou, Ent2, GstE14, BG642312, pall, GstT3, mre11, Efr,
CG5386, Tailor, Pdxk, CG5381, CG5767, MrgBP, Ace, CG9044, Gk2, Syn1, Mms19, Vps4, Uggt, Saf-B, CG9775, Grasp65, Elp4, CG3698, Asph, CG5149, Myo31DF, Gnf1, FAM21, CG10939, CG34015,
CG43894, mRpL41, ScsbetaA, CG8132, RpS10a, Tps1, psidin, DppIII, dnk, CG16820, Bap55, dmpd, Dhc64C, pst, polybromo, CG11357, Z600, CG11964, Hsp22, CG6654, Actn, dpr8, Srp54, Nprl3, rhi,
Plekhm1, CG6565, MED7, RabX1, Or63a, gammaCOP, CG12321, CG33774, RnrL, CG33281, ITP, SCOT, CG13937, Nup205, CG7542, Art8, CG13151, Arp6, CG34005, CG12288, Amph, CG4617, G9a, Pfas, Dronc,
AcCoAS, eIF4E3, Gp150, CG6066, CG4975, Yod1, CG4025, CG1662, CG9500, Clamp, alpha-Est7, EndoG, mute, CG12171, Mettl14, Vm32E, CG10126, BOD1, fdl, CG34457, Mnt, CG11986, CG32262, Prp38, subdued,
DnaJ-H, Nup160, Vha14-2, CG2767, Blos1, Recs1, Sms, CG31229, CstF50, CG5290, CG5515, CG9426, Sk2, Dek, Mtl, Dtwd2, CG12054, qkr58E-3, Diap1, brwl, nod, CG9628, mRpL51, CG32437, kat80,
CG2685, CG13742, Ufd1, CG5800, CtsL4, CG6689, CG6923, CG2260, wun, CG4586, CG4770, WDR79, GstE1, CG31821, Pits, GCS2beta, Aatf, eIF3g1, Ho, Rho1, CG5498, FBgn0031821, CG13901, SAK, CG13891,
Taf9, Ctr9, CG4679, Drp1, CG5805, Rubicon, Prosbeta4, Jhbp16, Pbp95, Rab32, CG4332, CG18764, COX7AL2, CG42560, CG32440, mnb, CG30289, mh, Adss, Trmt6, FBgn0265988, Mpcp2, GCC88, nrv3, CG5445,
CG33111, Ogg1, Sbds, Ced-12, CG13926, Cap-D3, CG6683, CG15019, alpha-Cat, mbf1, CG15047, CG42336, fiz, CG5555, Trx2, Dredd, Grx5, CG13018, U2af38, SerRS, Dim1, MME1, jb, CG10628, wde,
CG7509, aurB, RhoGDI, CG31176, ENGase, AANATL7, Tb, bic, Uros1, CG4970, CG3253, Mthfs, lobo, botv, spri, shu, EndoA, CG17658, Fak, Xrp1, CG7974, Ada3, Or71a, raskol, CG12259,
alpha-Man-Ia, CG5653, Fim, CG42554, CG33178, CG34210, CG13392, mRpL32, COX4L, Nup75, CG1265, CG8187, Df31, Mst36Fa, sloth2, PCID2, Tsen34, Tpt, shtd, CG5986, Ugt35D1, Zcchc7, Eps-15, CG9706, Nadk2,
Tab2, Rpt5, Spt-I, AlaRS, CG1273, mthl14, sigmar, Idgf6, dgt4, Gss1, Naxd, sicily, Cdk1, Cdk2, drosha, Ccs, CG7694, CG8369, Tsc1, CG5877, HDAC3, Tep1, TfIIA-S-2, E2f1, Mcm5,
comt, ND-ASHI, CG34280, GNBP2, Glo1, CG7685, CCT6, Tpst, CG17574, Rtnl1, SREBP, Grp170, stck, PIG-T, Mon1, mdu, pug, Ts, Hr78, DnaJ-60, CG14230, Karybeta3, CG15653, CG9135, Hcf,
Tpi, Kaz, CG34025, GatC, melt, CG32212, frtz, CG8093, Sfmbt, CG10631, scny, CG15531, bys, MAPk-Ak2, CG33722, vig2, Tep3, ND-B17.2, CG33494, Rga, CG30278, Shark, CG8089, CG3719, srw,
IntS4, Dhit, Prim1, fs(1)K10, bur, CG12773, DJ-1alpha, X11L, Spn77Ba, CG10804, Ssdp, Bub3, PIG-Wb, CG17361, Rab3GAP1, mRpS17, puc, CCT2, CG14968, mrj, morgue, Mapmodulin, CG3358, CG15111, Nsf2,
CG14982, CG2875, Lcp9, Naa30A, eIF3a, Usp15-31, Nbr, Tcs5, ida, CG15118, Atg17, cbc, CG18249, Cyt-c1, ocm, CG3226, r2d2, FBgn0015393, RpS8, puf, Nopp140, CG32533, ND-20, CG7745, CG14411,
Pfk, CG15877, Megf8, Sara, CG4404, CG18335, CG5273, U3-55K, fzr2, ocn, SLIRP1, Prosalpha6, D19B, eIF4EHP, REPTOR, brv1, epsilonCOP, Mrgn1, CG8046, Mur82C, CG42380, CG9933, CG31223, mub, Hydr2,
Rm62, CG7849, ATPsynD, COX7B, capu, ppk12, CstF64, CG7191, CG11999, Chc, homer, CG4294, CG4592, Hip1, CG32373, I-2, Srlp, CG10863, RpS2, TSG101, ND-18, Tbc1d22, sav, Roe1, CG13365,
snRNP-U1-C, CG15706, CG4995, CG3045, Rpp14a, conu, Droj2, Vps29, PIG-L, RpS5a, CG17751, rtet, CG8281, CG12091, Catsup, CG30076, Eaat2, Atac1, Skp2, SPoCk, Rop, CG5056, Veneno, Osi18, CG10365,
CG31683, CG9166, Mvd, Meics, Myo61F, CG4020, His3.3A, CG1943, FBgn0266421, Arv1, qkr58E-1, Rpn9, Srp72, Graf, Pih1D1, Scsalpha1, CG18278, CG30273, l(1)10Bb, Cyp12e1, CG13560, Las, Mtmr6, hfp, Txl,
CG3184, ath, mrt, CG9588, Srrm234, Sec15, Rpn2, Vdup1, CG3634, twz, px, CG5281, CG8399, CG5645, beta'COP, Rok, PLCXD, Hsc20, LanB1, Drep1, obst-I, RacGAP84C, CG31643, CG1090, CG6142,
dor, Golgin245, CG31730, CG32073, Ilp5, mRpL18, PyK, Mvk, Sema1b, RpS15, CG16734, CG32808, Sec24AB, CG6153, CG42558, Osi2, wuho, Rbp1-like, ClC-c, Spase25, CG3009, CG15525, RpL40, CG32767, Rel,
Nuf2, CSN4, CG4230, Phae1, Sap-r, Hsc70-3, Src42A, Rsph3, JhI-21, Nup214, Zip88E, LysS, Prp3, CG15099, Coa7, agt, CCT7, eIF2Balpha, CG14104, CG13784, Prosbeta7, CG31635, Rad23, CG13297, Mpc1,
Axud1, Csk, ppk24, CG1703, Tdrd3, Polr3B, CG7139, gbb, CG4098, CG31219, alpha-PheRS, CG10984, SmD2, ND-B17, IntS14, Cyp6a22, Mad1, Lsp2, Sil1, Dbp45A, CG11279, CG15073, Sr-CII, CG11474, Mtr3,
Uba5, Ets21C, SelT, CG1544, Ack-like, Diap2, CG34126, mdlc, unc-119, Gprk2, Ldaf1, mRpS25, CG13364, CG13170, pan, Sdc, SmD3, spg, Nmnat, Lrrk, AP-1gamma, Hs2st, CG5098, CG4820, Vps24,
CG14805, Sgf11, Alg7, Pxt, CG1142, sti, RpS28a, glu, mtDNA-helicase, CG9902, RpS14b, Prp16, koi, Dpy-30L1, Lipt2, slgA, Gmppa, Tap42, mRpL23, CG2909, Cenp-C, Spt20, crc, CG17292, wgn,
Eip63E, Smox, IRSp53, CG15042, CG18542, CheB93b, CG12883, Klp61F, Eph, Wbp2, Cisd2, obe, CG8086, CG11596, Klp68D, mia, CG33626, CG10307, pico, TTLL4A, CG15912, Or45b, Rbf, Dso2, FucT6,
mRpS28, CG5793, Rnf146, CG31636, Pus1, Debcl, FBgn0266375, CG3335, E(z), Lis-1, p38c, stau, CG3168, CG4553, mats, Ugt305A1, Clbn, Spn28Db, CG4896, Pak3, CG15717, alpha-Est1, CG1317, lectin-37Db, kis,
d4, CG4036, CG8204, Gdh, LSm3, CG10903, Bdp1, Rab35, CG6013, Taf3, CG16989, Klp31E, CG32425, EloA, mRpS31, Opbp, CG33770, CG14257, CG43066, Akr1B, CG4362, CG4653, CG3224, CG7220, hpo,
CG8929, Tsp96F, Mcm7, CG13384, MFS3, CG13016, shakB, CG13907, GAPcenA, fest, CG11127, CG8834, CG6023, Alp1, CG14270, CG7514, IntS10, Polr1C, qless, DopEcR, CG3704, Hnf4, CG17002, Zw, CG13623,
Sec20, SA1, obst-A, Fdx1, Hml, unc-5, CG2915, CG15602, CG8500, CG34117, mEFTu1, Coa8, bisc, Chchd3, CG33632, Polr1D, fwd, MAGE, pins, Sas-6, CG3032, CG8197, CaMKI, CG34279, tn,
CG32036, AlaRS-m, CG42557, vsg, DCTN2-p50, CG5853, shg, Lerp, Acat1, Kat60, Tip60, CG17350, esn, indra, CG11141, Cpr67Fa2, FBgn0263131, Vps15, Atg10, CG32069, CG33235, Dis3, CG4424, CG8507, CG12522,
CG10321, Dhfr, CG7798, CG13599, CG31789, nrv2, CG17230, puml, CG15456, CG32104, Hexo2, Nf-YA, Agpat4, CG10931, Galphao, Crg-1, slpr, CG13029, anchor, CG4645, Slc45-1, FBgn0050118, Cirl, RpLP0, Indy,
hth, CG6345, kri, Xxylt, stwl, jvl, CG31109, CG6511, pen-2, raptor, CG11788, RasGAP1, Edg78E, CG11597, Pdha, Spn27A, mxt, ste24a, CG10055, Pmm2, CG18596, CG14302, EMC6, CG6951, Su(dx),
Calx, DIP2, CG3909, CG10343, RpS3A, CG33769, CG32486, CG10527, chb, HP1c, defl, CG11563, Vps20, Pfdn6, Adsl, CCT3, AGO2, Gr64a, CG6664, CycC, CG34150, CG31674, Snx16, Coq4, CG31908,
ecd, Prosalpha5, mask, CG33557, H, coro, CG34423, CG34183, eIF5, CG10013, poe, slim, Hap40, CG6678, beta-Man, CG5180, Oxp, Polr3F, fz4, CG30423, Rap1, Torsin, MED4, CG4612, pkaap,
CG11342, Naa60, RpS27, CG12384, Den1, CG8461, nac, COX5A, PhKgamma, idc, CG12106, CG17221, CG17327, RhoGAP54D, kto, ZnT77C, RnpS1, blw, SppL, Chrac-14, CG3625, Stim, CG30286, Sf3b2, Polr1A,
Mcr, CG8673, CG9541, VhaM9.7-d, Cip4, mRpL22, pigs, spn-A, CG4593, Su(var)3-3, RpL30, Fcp1, Mob2, CG12025, FBgn0016700, TrpRS-m, Sid, CG30105, CG1578, CG6293, RpS6, eIF6, Rift, Mtpalpha, CG7394,
pod1, Rpn7, MBD-R2, Men-b, Surf1, IFT43, NLaz, Fbxl4, GCC185, CG10338, CG2818, lok, Slbp, blanks, BORCS5, CG7772, FBgn0034496, Sf3b6, hob, CG34159, CG8149, CG14810, CG31522, CG3748, CG11975,
CG10934, CG32318, CG10866, RIOK2, mRpS16, CG9636, MED8, sesB, mRpS35, CG14451, CG14185, AGO1, chif, CG9727, bon, CG14695, Magi, scaf6, Nhe1, ck, or, cni, Ehbp1, sba, PIG-K,
CG7148, Ubc4, Syb, Cchl, p38b, Arms, Try29F, glec, BomT3, CG15293, Rpe, syd, CG32857, CG34039, Galt, CG17841, Ipk2, Ufd4, polo, Zip42C.1, spd-2, Cbs, FBgn0038421, GstT4, Tnks,
mxc, Rhp, Polr1F, dachs, CLIP-190, Tcs1, Cpr30B, CG9825, dac, Cyp301a1, CG15279, Hpr1, CG33228, Plp, CG5493, sni, Tango2, SMC6, CG7166, CG3609, Mgat2, Setd3, Qtzl, Acsx1R, ERR,
Nup43, CG7914, Syt4, TTLL1A, Ugt36F1, PlexB, Cyp4s3, sns, Usp47, Or43a, Syx8, Prosalpha2, Nipped-A, CAH5, Spase12, JIL-1, CG8323, fs(1)h, CG13114, CG13771, CG10748, ppk14, Usp39, unc80, CG34404,
CG31365, crn, conv, FBgn0261353, hts, CG10561, COX4, heix, kud, cue, dnt, Desat1, CG2926, Rh4, rig, Ask1, Papst2, AIF, CG13311, CG1792, AstA-R2, Ufl1, CG5902, CG13667, CG9386,
CG34200, Hr96, Stacl, CG3589, Orc5, CG9737, CG9581, CG9961, FBgn0035411, CG15625, CG13096, CG11837, CG4467, Shrm, Vps25, CG14286, Nepl12, fliI, Prosbeta2R2, lncRNA:CR32835, Prps, RpS9, Svil, Reph, Ptp99A,
Tif-IA, CG14355, mor, CG33635, CG17959, CG7523, CG12617, Rpt4, CG10132, Idgf5, CG4619, Qsox1, NHP2, Aladin, Dhc36C, Jon25Biii, Jhbp6, EMC7, CG16888, Atg8a, mAChR-A, CG14435, Rpt6, Appl, oys,
sol, CG9592, dmt, Golgin104, CG1648, BBS4, CG4360, RIOK1, Oscillin, CG10467, CG44774, AIMP2, Moe, Cpr49Ab, CG32313, HtrA2, Cmtr1, Hyls1, rho-7, lace, Rbp6, modSP, Cpr49Aa, Polr3I, Reps,
SdhB, sle, CG14210, CG31460, Dgat2, Drsl4, CG31715, chk, CG3919, neb, Idh3a, Ccm3, RFeSP, Wee1, CG18808, tst, fs(1)M3, CAHbeta, Cyp4d14, bun, Usp12-46, PEK, CG12204, Tsp42Ee, COX7C,
CG10428, MED31, NC2alpha, Ekar, stj, msps, p115, CG13894, CG33502, CG6788, mr, CG3776, onecut, Deaf1, Pgm1, CG10366, z, Elp3, SH3PX1, eIF3i, CG6607, CG17652, CG1671, Rbp1, CG4459,
cindr, CG11248, CG9003, Ak6, CG34268, CG33679, CG15771, CG2225, CG9590, CG5674, Gale, FBgn0026370, FBgn0265434, CG17059, CrebB, nwk, anne, CG3594, CG32391, FBgn0019948, CG33177, Usp8, CG15347, CG32647, Bre1,
BubR1, Esyt2, Srx, Pex5, CG2993, PolG2, Nrk, cert, Brr2, Npc2c, Tsp42Ed, CG30496, RpS29, Ssrp, Nt5b, CG15254, CG34129, Nedd4, CG34149, mei-W68, Ctr1A, CG12951, CG7518, Myb, CG42637,
CG3857, CG16868, CG13707, Pgi, RpL34b, FBgn0053092, AP-1sigma, Vml, Nadk1a, Hibch, CG6479, CngA, sgl, CG7194, FBgn0033465, m-cup, 128up, RNaseZ, emc, CG2747, dpr18, osi, Arf4, CG34253, CG11658,
DUBAI, CG14712, Pdhb, CG2017, Cdk5, CG13601, CG4282, CG5174, FBgn0001974, janB, Pten, CG15701, Rcd4, CG5021, CSN3, CG33791, mrn, Got2, CG7156, del, spn-F, CG33721, Ak2, Rhau, CG33090,
Obp93a, acs, CG6999, CG2021, asp, CG33116, CG11044, Sam-S, Cubn2, Cka, Gr61a, PIG-F, CG43658, amrt, CG17187, CG34458, Seipin, CG8209, MEP-1, fl(2)d, RecQ5, g, ZIPIC, Uba1, Piezo,
PGRP-SC1b, Pgant35A, tsr, CG13893, YME1L, CG30001, CG13252, Liprin-beta, smog, QIL1, Srp54k, CG15930, CLS, Kif3C, CG10395, CG7382, CG43759, CG4318, Sos, CG1529, FBgn0032361, CG11307, Rad1, VhaM9.7-a, CG34357,
CG9776, CG15506, CG4984, Acph-1, Mitf, CG17490, FBgn0261593, Obp56c, CG14947, Ykt6, Acbp1, Rpn11, Mdh1, SsRbeta, Lnpk, sut1, CCT4, CG4789, Vps13D, mkg-p, CG33217, CG7737, CG6729, Dph5, BNIP3,
wkd, Jupiter, Jon25Bi, RpS18, eco, PolD1, ABCB7, Fdh, Vha100-4, Gcn5, Ppt2, FBgn0022246, Pex7, Mob4, FBgn0019886, CG30022, CG15414, Rpn13, egl, CG13970, ZAP3, mTerf3, Dbct, RabGGTa, Mgat1,
mus304, thr, tth, CG31029, Pka-R2, CG12659, FBgn0036615, Rbf2, CG17717, Lsm10, Pino, CG4238, Evi5, tral, ValRS, Amun, Polr2C, Gp93, CG5819, tsu, gfzf, Spase22-23, Kpc1, su(r), hppy,
Eh, lolal, alphaCOP, LBR, CG33493, Mcm6, betaTub97EF, CG7218, NSD, mad2, CG17065, Pdp1, CG30010, Gapvd1, CG34278, Rab19, cic, CG10252, arr, scat, Tbca, CG15027, CG13220, Etl1, zda,
CG8135, Hacd2, FucTC, CG14631, CG4951, CG32187, CG9119, P5CDh1, CG33108, CG10444, cos, PGAP2, CG2003, ATPsynO, CG32066, Sps1, CycG, beat-Ia, Rcd2, abo, pcx, CG3735, CG2126, Npc1a, Liprin-gamma,
CG15356, CG11854, CG13285, lgs, crim, CG15247, nesd, FBgn0031308, CG8520, mRpL55, CG12848, Clic, CG5664, Usf, EMC5, CG10576, CG3225, CG8372, Mocs2B, Grip84, cnn, CG8468, trbd, RhoU, FBgn0261882,
Mdh2, Nup153, CG30288, tok, CG3552, Rtnl2, Drsl1, casp, RpLP0-like, CG1571, Arl8, Mlf, Ero1L, AnxB9, EndoGI, Pmi, Su(z)2, Xpd, CG9521, Sws1, sxc, CG3880, eIF1, Treh, Dph3,
Or9a, Kmn1, CG4882, CG10431, Atpalpha, CG3587, Pex12, CG7512, Tmem214, Irk3, Doa, PolI, Ubi-p5E, CG13516, CG10185, CG42360, CG7741, CG10914, Ilk, Rfx, FBgn0033075, l(3)mbt, CG10344, CG8321, CG15317,
CG1941, mRpS26, Syn, eIF5B, PI31, cold, CG4239, Fib, CG1116, Sytalpha, yellow-c, CG7289, Ssl1, Ppat-Dpck, eIF4E1, CG32196, RpS25, CysRS, CG12547, CG31249, phr6-4, CG14229, CG7536, gek, CG32856,
CG3760, CG15096, CCDC53, CG7246, Su(var)3-7, CG6805, Invadolysin, CHOp24, Or46a, CG7970, cal1, Orcokinin, CG7071, CG6833, rec, HSPC300, CG13994, Vinc, CG5554, CG5543, CG9664, CG6495, CG4806, CG4476, Uch,
CG34396, CG11905, FBgn0267727, Rlb1, CG34054, CG3603, CG42724, Usp20-33, CG1647, CG12107, bora, CG7208, mthl1, Gug, nxf2, Sumo, Task6, CSN1b, Pde1c, Gycalpha99B, Atox1, mTor, CG14693, ATPsynG, Smg6,
CG33128, CG6418, RpL37A, Zir, asRNA:CR17025, cuff, yata, l(3)psg2, CG1416, p53, su(Hw), CG5776, lft, Hsp60A, CG6048, Npl4, Mp, CG8478, prel, Uba2, Atg9, ema, CR34320, TFAM, feo,
CG1161, TyrRS-m, CG32107, Gpat4, FBgn0036546, Ada1-1, AkhR, Bro, Cand1, psq, CG7420, cpb, CG9117, ppk29, Arl4, CG33509, CG7988, mAcon1, Ndc1, CG7544, Dic1, Dus3, trv, CG5412, Mtr4,
CG3556, tHMG1, Lrch, CG2701, spt4, ND-42, Aasdh, IntS8, eIF3f1, CG13032, CG14893, CG15445, Sec13, CG10051, CG42374, D12, CG2082, narya, mtgo, AIMP1, KrT95D, Cpsf100, SP, CR17024, CG13077,
Argk1, CG1105, Polr1B, Tsp97E, CG3529, CG34133, bwa, grk, Polr2K, Larp4B, temp, Adar, dhd, Uba4, CG7011, FBgn0037010, CG6891, ntc, CG17712, stl, Svip, CG11562, Scox, CG31998, CG31373,
FBgn0022772, c(3)G, flfl, Vago, Rsbp15, CG14621, mura, Rim2, Vps37B, Nxt1, NdufV3, htl, nxf4, Art4, l(3)04053, Tbc1d8-9, CG32204, GstD10, CG3777, CG5235, pim, CG11550, form3, Ote, bai,
Mhcl, CG2924, CG10336, bocks, Bub1, E(bx), TfIIEbeta, ND-24, CG17385, Dpck, Nup50, CG34298, CG33307, UQCR-C2, CG31898, EAChm, Atac3, Setx, Uck, Gbeta13F, CG30120, Iswi, Smg5, Gr28a, Jhbp3,
RpS4, mRpL30, Zn72D, RpS27A, TRAM, CG15036, CG15439, Fcp3C, ND-15, Polr3K, Paris, CG30095, CG7099, RpL34a, Polr2F, Asator, Saf6, Ctr1B, CG30503, l(2)k01209, CG31220, CG9380, Akap200, CG7739, CG12744,
Psi, CG7800, mbt, Pop5, Ccz1, CG9813, Grip163, CG6700, IntS9, SCCRO4, Btk, wcy, pigeon, GNBP3, CG10348, CG13625, CG31347, CG42340, CG4293, CG9673, CG7728, ND-B16.6, ctp, cer, CG17715,
Daao1, JMJD4, CG6191, CG8908, RpLP1, CG33777, Prx6c, Drs, Pex1, Nepl8, udt, RpL17, PMP34, CG17233, mthl4, CG3815, CG33672, CG1701, Gr59a, FBgn0259979, CG8087, kappaTry, CG30287, CG6330, Noa36,
CG14933, Pk34A, CG10147, CG4281, N, CG5532, Kdm4B, CG1663, pygo, H2.0, Nplp3, CG11815, E(var)3-9, CG2889, nop5, brv3, CG34012, Nhe3, Prosalpha1R, Chrac-16, tou, sordd2, CG33986, PAN2, Galphas,
Cap-H2, Galphaq, Ance-2, CG31743, sgg, Pex10, CG10171, Gga, CG7656, CG13284, Rad9, CG14424, CG14260, CG4598, CG11403, CG8300, rsh, nAChRalpha7, CG7484, Sec63, CG12506, RpL9, CG30394, Osbp, CG5726,
Cks30A, Elp6, eIF1A, WASp, CG8516, Dmtn, TotF, CG32679, Smyd4-1, spirit, FBgn0037744, CenB1A, gammaSnap2, Ir60b, CG12374, roh, CG42372, pad, Su(var)2-HP2, CG10347, Cyp4d2, aus, Mgtor, Mrm2, TfIIA-L,
CG2611, CG31729, l(2)SH0834, PDCD-5, Gbeta76C, Wdr33, CG43155, Prp6, betaCOP, CG14860, pav, Sema1a, Camp, CG9394, Sgs3, C3G, Msh6, Etfb, VhaPPA1-1, crp, CG14285, aux, Cf2, Paf-AHalpha, CG1603,
Ice1, pit, CG5510, CG14743, regucalcin, ADD1, CG17186, robl37BC, CG33453, rin, CG4630, CG5043, ArfGAP3, CG10417, brun, FBgn0053199, Dark, Prp8, SLIRP2, Sec22, mei-P22, GatB, Hat1, Mat89Ba, Sod2,
CG17508, CG6465, CG9815, bcd, Targ3, Dera, CG8243, CG17681, hdm, CG5504, CG3618, Vps11, TTLL15, CG12182, CG34284, sofe, Vha55, Phb2, mRpS6, Vha68-2, CG7903, wds, CG11523, FBgn0259704, Ant2,
CG10151, CG32281, Chmp1, CG3434, CG9951, AstA, RpS3, Septin4, Sptz, Ae2, ave, RpL14, rho-4, CG15824, emei, Sgt1, ZnT63C, CG11151, CG7276, boi, CG10405, CG13001, nmo, CG34435, Irc,
CG7744, CG11695, Rpt1, Mau2, Fign, Pp4-19C, CG31517, Hira, dup, CG31125, Rab7, ldbr, CG10466, CG31915, Pka-R1, CanB, Rif1, CG11426, CG8060, Ptp10D, Slmap, Coq8, CG32161, CG11396, HmgZ,
EloB, orion, CG5946, PpD6, FoxK, Mlc-c, Top3alpha, Zip99C, Gfat2, RpL6, CG6051, Pcd, Bgb, Nmda1, CG2129, l(2)k14505, CG10803, CG30100, CG1233, Gpo1, Vps36, CG12746, CG2201, foi, stai,
Vha16-5, XRCC1, CG13989, Sirup, Syngr, CG30026, CG10433, REG, thetaTry, Dcp-1, CG42371, bchs, CG14561, CG1532, CG8176, robl, Picot, Fitm, CG7806, fidipidine, Faf2, fra, CycH, Xbp1, CG3792
